One subsystem of iECB_1328, a genome-scale metabolic model of Escherichia coli B str. REL606: 7 reactions.

Boundary reactions, cytosol, leaves the system: P-Cresol; 5'-deoxyribose; Aminoacetaldehyde; S-Adenosyl-4-methylthio-2-oxobutanoate; (2R,4S)-2-methyl-2,3,3,4-tetrahydroxytetrahydrofuran; Oxamate.

Boundary reactions, periplasm, leaves the system: 2 3 2'3' Tetrakis beta hydroxymyristoyl D glucosaminyl 1 6 beta D glucosamine 1 4' bisphosphate.

Subsystem: Intracellular demand